EC 5.2.1.8: peptidylprolyl isomerase (BRENDA) (part 3 of 14)

Natural substrates and products (continued):
- expression of the transcript in the leaf tissue is regulated by light and induced by heat shock; Vicia faba [Luan 1994]
- folding helper enzyme that plays a role in cell-cycle and chromatin remodeling; Homo sapiens [Reimer 2003]
- general function of enzyme in binding of cargo for retrograde movement along microtubules; Mus musculus, Oryctolagus cuniculus [Galigniana 2004]
- heat-stress-induced protein; Triticum aestivum [Kurek 1999]
- incorporation of the HCV polymerase into the replication complex depends on its interaction with a cellular chaperone protein, cyclosporine inhibits HCV replication by blocking this critical interaction and the PPIase activity of CyPA, modeling of the pathway, overview. CyPA is associated with CRC-incorporated HCV replicase in a cyclosporine-sensitive manner; Homo sapiens [Liu 2009]
- not essential for protein import into chloroplast; Arabidopsis thaliana [Lippuner 1994]
- only two enzymes, the cyclophilin and the trigger factor, contribute to the peptidylprolyl isomerase activity. The prolyl isomerases become essential for growth under starvation conditions; Bacillus subtilis [Goethel 1998]
- peptidylprolyl isomerase Pin1 interacts with Cdk9-phosphorylated hSpt5. Cdk9 dependent phosphorylation of Rpb1 and hSpt5 followed by Pin1 interaction might contribute to the regulation of transcription, pre-mRNA maturation and the dynamics of proteins in interphase and mitosis; Homo sapiens [Lavoie 2001]
- prolyl isomerase Pin1 recognizes and induces cis-trans isomerization of pSer/Thr-Pro bonds, conferring phosphorylation-dependent conformational changes relevant for protein function. Pin1 can directly modulate the NF dephosphorylation mediated by PP2A, independent of JNK, extracellular signal-regulated kinase, and Cdk5 pathways; Rattus norvegicus [Rudrabhatla 2009]
- prolyl isomerase Pin1 recognizes and induces cis-trans isomerization of pSer/Thr-Pro bonds, conferring phosphorylationdependent conformational changes relevant for protein function. Pin1 can directly modulate the NF dephosphorylation mediated by PP2A, independent of JNK, extracellular signal-regulated kinase, and Cdk5 pathways; Homo sapiens [Rudrabhatla 2009]
- promyelocytic leukemia protein, PML, and silencing mediator for retinoic acid and thyroid hormone receptor, SMRT, are Pin1 substrates; Homo sapiens [Liu 2010]
- protein is not involved in binding to macrophages and does not impair the ability of macrophages to phagocytose the gonococci; Neisseria gonorrhoeae [Leuzzi 2005]
- selective for substrate SRC-3, phosphorylated steroid receptor coactivator 3. Enzyme and SRC-3 synergistically activate nuclear-receptor-regulated transcription; Homo sapiens [Yi 2005]
- substrates are proteins involved in regulation of cell cycle, transcription, Alzheimers disease, and cancer pathogenesis; Homo sapiens [Bayer 2003]
- the enzyme is essential for protein folding during protein synthesis and may be involved in events, such as those occuring early in T-cell activation; Sus scrofa [Takahashi 1989]
- the enzyme is involved in cell cycle progression; Mus musculus [Uchida 2003]
- the enzyme is not essential for Legionella pneumophila although the Cyp18-negative mutant strain is less infective for Acanthamoeba castellanii; Legionella pneumophila [Schmidt 1996]
- the folding of some exported proteins may be catalyzed by the periplasmic proline isomerase; Escherichia coli [Hayano 1991]
- the functional role may involve signal transduction of specific genes essential for T-lymphocyte activation and proliferation; Homo sapiens, Bos taurus [Harding 1986]
- the kinesin-related protein, KRMP1 is a mitotic target regulated by Pin1 and vice versa; Cricetulus griseus [Kamimoto 2001]
- the peptidylprolyl isomerase Cyp40, FKBP51 and FKBP52 are components of the Hsp90 chaperone complex. The peptidylprolyl isomerase monomers bind to a Hsp90 dimer. The three isomerase differ both in their affinity for Hsp90 and their chaperone activity suggesting that they play distinct roles in the Hsp90 chaperone complex; Homo sapiens [Pirkl 2001]
- the peptidylprolyl isomerase activity of cyclophilin A promotes proper subcellular localization of Zpr1p. Zpr1p is an essential zinc-finger-containing protein that translocates to the nucleus in response to groth stimuli; Saccharomyces cerevisiae [Ansari 2002]
- the presence of cyclophilin A in the human immunodeficiency virus type 1, HIV-1, is required for HIV-1 to infect and replicate; Homo sapiens [Huss 1996]
- the trigger factor accepts only unfolded protein substrates, no action on protein chains that have partially folded already; Mycoplasma genitalium [Scholz 1998]
- trigger factor's peptidyl-prolyl cis/trans isomerase activity is not essential for the folding of cytosolic proteins; Escherichia coli [Kramer 2004]
- AGL24 protein -> ? (cis/trans conformational change of phosphorylated Ser/Thr-Pro motif. The interaction between Pin1At and AGL24 mediates the AGL24 stability in the nucleus); Arabidopsis thaliana [Wang 2010]
- amyloidbeta precursor protein -> ? (interaction with Thr688); Homo sapiens [Rudrabhatla 2010]
- colicin M -> ?; Escherichia coli, Escherichia coli AB2847 [Helbig 2011]
- hepatitis C virus NS5A protein -> ? (nonstructural 5A protein, NS5A, from the JFH1 hepatitis C virus strain. Mutations in this domain are linked to cyclosporin A resistance); Homo sapiens [Hanoulle 2009]
- interleukin-2 tyrosine kinase -> ? (catalytic activity of interleukin-2 tyrosine kinase is inhibited by peptidylprolyl isomerase activity of cyclophilin A. Proline-dependent conformational switch within the interleukin-2 tyrosine kinase SH2 domain regulates substrate recognition and mediates regulatory interactions with the active site of cyclophilin A); Homo sapiens [Brazin 2002]
- peptidylproline (omega=180) -> peptidylproline (omega=0); Homo sapiens [Mercedes-Camacho 2013]
- phosphorylated pro-apoptotic Bcl-2-associated X protein -> ? (Pin1 prevents activation of Bax, prevents Bax cleavage by calpain, and prevents Bax translocation to mitochondria); Homo sapiens [Shen 2009]
- PP2A phosphatase with cis-P190 -> PP2A phosphatase with trans-P190; Saccharomyces cerevisiae, Oryctolagus cuniculus [Jordens 2005]
- protein tau -> ? (interaction with Thr231 of tau in Alzheimer's disease); Homo sapiens [Rudrabhatla 2010]
- RNA polymerase II -> ? (Pin1 modulates RNA polymerase II CTD domain during transcription cycles by interacting with numerous YSPTSPS heptapeptide repeats in the substrate protein); Homo sapiens, Rattus norvegicus [Rudrabhatla 2010]
- serine/threonine protein kinase B -> ?; Homo sapiens [Liao 2009]
- SOC1 protein -> ? (cis/trans conformational change of phosphorylated Ser/Thr-Pro motif); Arabidopsis thaliana [Wang 2010]

Substrates and products:
- Cj0596 has PPIase activity, cleavage of N-Suc-Ala-Ala-Pro-Phe-4-nitroanilide; Campylobacter jejuni, Campylobacter jejuni 81-176 [Rathbun 2009]
- PPIase proteins catalyze the cis-trans isomerization of the peptidylprolyl bond, molecular interaction between the isomerase and a peptide substrate, overview; Plasmodium vivax [Alag 2013]
- Par27 exhibits both chaperone and PPIase activities in vitro. Full-length and isolated PPIase domain show PPIase activity using either reduced carboxymethylated RNAse T1 or a 16-mer peptide as substrates, product analysis by NMR, overview. Functional analysis of enzyme domains and structure modeling, overview; Bordetella pertussis [Clantin 2010]
- Par45 does not accelerate the cis/trans interconversion of acidic substrates containing Glu-Pro bonds; Trypanosoma cruzi [Erben 2010]
- Pin1 can stimulate proteins phosphorylation, e.g. of the RNA polymerase II CTD domain, but it can also inhibit protein dephosphorylation, e.g. of NFAT transcription factor or calcineurin. Pin1 interacts with neuronal cytoskeleton proteins such as tau, amyloid-beta protein precursor, alpha-synuclein, and with neurofilaments; Homo sapiens, Rattus norvegicus [Rudrabhatla 2010]
- Pin1 inhibits the dephosphorylation of NF by PP2A in vitro; Homo sapiens, Rattus norvegicus [Rudrabhatla 2009]
- Pin1 specifically recognizes the phosphorylated serine/threonine residue followed by proline. Pin1 binds preferentially to the phosphorylated Ser16-Pro17 motif of the capsid core of the human immunodeficiency virus type 1; Homo sapiens [Misumi 2010]
- PpiD interacts with misfolded proteins such as scrambled ribonuclease A or with D-somatostatin, with the amino acid sequence AGSKNFFWKTFTSS, and derived model peptides. Substrate specificity of PpiD is less specific than that for isoform SurA. The substrate specificity of PpiD is determined more by the hydrophobicity of residues in the model peptides than the presence of aromatic residues; Escherichia coli [Stymest 2008]
- catalyzes refolding of RNAase T1; Bos taurus [Bose 1994]
- catalyzes slow steps in the refolding of a number of proteins. The efficiency of catalysis depends on the accessibility for the isomerase of the particular proline peptide bonds in the refolding protein chain; Sus scrofa [Lang 1987]
- catalyzes the refolding of thermally denatured type III collagen; Escherichia coli [Compton 1992]
- catalyzes the refolding of type III collagen; Gallus gallus [Zeng 1998]
- cyclophilin B complexed to cyclosporin A inhibits phosphatase activity of recombinant human calcineurin; Homo sapiens [Carpentier 2000]
- cyclophilin activity against short peptides is correlated with an ability to ligate cyclosporin; Homo sapiens [Davis 2010]
- cyclophilin activity against short peptides is correlated with an ability to ligate cyclosporine; Homo sapiens [Davis 2010]
- cyclophilins catalyze the cis-trans-isomerization of pralines, cyclophilin activity against short peptides is correlated with an ability to ligate cyclosporin; Homo sapiens [Davis 2010]
- enzyme enhances the refolding of urea-denatured ribonuclease A; Sus scrofa [Fischer 1985]
- enzyme increases refolding of denatured type III collagen; Sus scrofa [Bächinger 1987]
- enzyme isoform Pin1 interacts with Bruton tyrosine kinase in a cell-cycle dependent manner, regulating the Bruton tyrosine kinase expression level. Interaction requires a functionally intact tyrosine kinase and occurs via S21 and S115 residues of the kinase; Homo sapiens [Yu 2006]
- increases refolding of cytochrome c and RNAase T1; Sus scrofa [Lung-Nan 1988]
- increases the refolding of type IV procollagen; Escherichia coli, Escherichia coli B / ATCC 11303 [Davis 1989]
- isoform Par27 displays both prolyl-peptidyl isomerase and chaperone activities in vitro; Bordetella pertussis [Hodak 2008]
- isoform Pin1 modulates oxidative stress-induced neurofilament NF-H phosphorylation. In vitro, the addition of Pin1 substantially increases phosphorylation of NF-H KSP repeats by proline-directed kinases, Erk1/2, Cdk5/p35, and JNK3 in a concentration-dependent manner. In vivo, dominant-negative Pin1 and Pin1 small interfering RNA inhibit epidermal growth factor-induced NF-H phosphorylation; Homo sapiens [Rudrabhatla 2008]
- isomerase activity of peptidylprolyl isomerase is independent of the chaperone activity. The proper molar ratio is important for the chaperone activity. The cysteine residues of peptidylprolyl isomerase may be a peptide binding site, and may be an essential group for the chaperone function; Sus scrofa [Ou 2001]
- neither the active domain nor the intact protein can catalyze the cis/trans isomerization of the tripeptide Ala-Pro-Phe, less than 5% of the activity with succinyl-Ala-Ala-Pro-Phe-p-nitroanilide is observed with: succinyl-Ala-Gly-Pro-Phe-p-nitroanilide, succinyl-Ala-Lys-Pro-Phe-p-nitroanilide, succinyl-Ala-Glu-Pro-Phe-p-nitroanilide. The organism is devoid of all known peptidyl-prolyl cis/trans isomerases except the trigger factor. The trigger factor shows dual function as chaperone and prolyl isomerase; Mycoplasma genitalium [Bang 2000]
- no activity with Ala-Ala-(cis)-Pro-Phe, Ala-Gly-(cis)-Pro-Phe, Ala-Phe-(cis)-Pro-Phe, Ala-Trp-(cis)-Pro-Phe, Ala-His-(cis)-Pro-Phe and Ala-Lys-(cis)-Pro-Phe; Caenorhabditis elegans [Ma 2002]
- no activity with Ala-Ala-(cis)-Pro-Phe, Ala-Gly-(cis)-Pro-Phe, Ala-Val-(cis)-Pro-Phe, Ala-Phe-(cis)-Pro-Phe, Ala-Trp-(cis)-Pro-Phe, Ala-His-(cis)-Pro-Phe and Ala-Lys-(cis)-Pro-Phe; Onchocerca volvulus [Ma 2002]
- no catalysis is observed with the substrates Ala-(cis)-Pro, Ala-Ala-(cis)-Pro, Ala-(cis)-Pro-Ala, Ser-(cis)-Pro and Ser(PO3H2)-(cis)-Pro; Homo sapiens [Zhang 2002]
- no substrate: N-succinyl-Ala-Ala-(cis)-Pro-Phe-4-nitroanilide; Vibrio anguillarum, Vibrio anguillarum O1 [Kim 2014]
- only two enzymes, the cyclophilin and the trigger factor, contribute to the peptidylprolyl isomerase activity; Bacillus subtilis [Goethel 1998]
- peptide substrates derived from ribosomal proteins S2 and S3 display a dual binding mode with both a high- and a low-affinity binding site. Peptide TRYWNPKMKPFIFGA from protein S2 binds to both the insert-in-flap and FK506-binding domains; Thermus thermophilus, Thermus thermophilus DSM 579 [Quistgaard 2016]
- peptidyl-prolyl cis-trans isomerase FKBP22 binds FK506 and rapamycin, that are both immunosuppressive drugs; Escherichia coli [Jana 2012]
- proline isomerization of histone peptides by Fpr4(280-392); Saccharomyces cerevisiae [Monneau 2013]
- purified recombinant GhPPI accelerates the initial velocity of the cis-trans conversion of peptidyl-prolyl bonds of a tetrapeptide in a GhPPI concentration-dependent manner. Recombinant GhPPI also suppresses protein aggregation under denaturing conditions using guanidine hydrochloride, suggesting an additional chaperone activity; Gossypium hirsutum, Gossypium hirsutum ZM3 [Wang 2014]
- substrate specificity of the 3 isoforms; Homo sapiens [Bergsma 1991]
- the IF domain is a novel-folding motif and exposes a hydrophobic surface, which is considered to play an important role in the chaperone-like activity; Methanothermococcus thermolithotrophicus [Suzuki 2003]
- the enzyme has peptidylprolyl isomerase activity and chaperone activity; Escherichia coli [Saul 2004]
- the enzyme shows chaperone-like protein refolding activity in addition to peptidylprolyl isomerase; Thermococcus sp., Thermococcus sp. KS-1 [Ideno 2001]
- the mechanism determining the substrate specificity seems to be different between hPAR14 and hPin1; Homo sapiens [Terada 2001]
- (cis)-Pro in microtubule associated protein tau -> (trans)-Pro in microtubule associated protein tau; Mus musculus [Shimizu 2017]
- (cis)-Pro residue in HIF-1alpha <=> (trans)-Pro residue in HIF-1alpha; Homo sapiens [Jalouli 2014]
- (cis)-Pro residue in nuclease Nuc <=> (trans)-Pro residue in nuclease Nuc; Staphylococcus aureus, Staphylococcus aureus USA300 [Wiemels 2017]
- (cis)-Pro residue in phosphorylated protein PERIOD <=> (trans)-Pro residue in phosphorylated protein PERIOD (phosphorylated isoforms of PERIOD serve as Dod substrates, leading to Dod-mediated conformational changes of PERIOD); Drosophila melanogaster [Kang 2015]
- (cis)-Pro residue in protein FOXO3 <=> (trans)-Pro residue in protein FOXO3; Mus musculus [Shimizu 2016]
- (trans)-Pro190 of protein phosphatase 2A -> (cis)-Pro190 of protein phosphatase 2A; Homo sapiens, Saccharomyces cerevisiae [Jordens 2005]
- 4-aminobenzoyl-Cys-Lys-(trans)-Pro-Ala-Cys-(NO2)-Tyr-NH2 -> 4-aminobenzoyl-Cys-Lys-(cis)-Pro-Ala-Cys-(NO2)-Tyr-NH2; Escherichia coli, Escherichia coli AB2847 [Helbig 2011]
- 4-aminobenzoyl-Cys-Lys-(trans)-Pro-Gly-Cys-(NO2)-Tyr-NH2 -> 4-aminobenzoyl-Cys-Lys-(cis)-Pro-Gly-Cys-(NO2)-Tyr-NH2; Escherichia coli, Escherichia coli AB2847 [Helbig 2011]
- 4-aminobenzoyl-Cys-Phe-(trans)-Pro-Val-Cys-(NO2)-Tyr-NH2 -> 4-aminobenzoyl-Cys-Phe-(cis)-Pro-Val-Cys-(NO2)-Tyr-NH2; Escherichia coli, Escherichia coli AB2847 [Helbig 2011]
- 6-(dimethylamino)-2-naphthoyl-Ala-Ala-(cis)-Pro-Phe-4-nitroanilide -> 6-(dimethylamino)-2-naphthoyl-Ala-Ala-(trans)-Pro-Phe-4-nitroanilide; Homo sapiens [Jiang 2018]
- acetyl-Ala-Ala-(cis)-Pro-Ala-Lys-NH2 -> acetyl-Ala-Ala-(trans)-Pro-Ala-Lys-NH2; Homo sapiens [Zhang 2002]
- acetyl-Ala-Ala-Ser(PO3H2)-(cis)-Pro-Arg-NH-4-nitroanilide -> acetyl-Ala-Ala-Ser(PO3H2)-(trans)-Pro-Arg-NH-4-nitroanilide; Homo sapiens, Mus musculus [Zhang 2002, Fanghaenel 2006]
- AGL24 protein -> ?; Arabidopsis thaliana [Wang 2010]
- Ala-Ala-(cis)-Pro-Ala -> Ala-Ala-(trans)-Pro-Ala; Homo sapiens [Zhang 2002]
- Ala-Ala-(trans)-Pro-Phe <=> Ala-Ala-(cis)-Pro-Phe; Mycoplasma genitalium [Bang 2000]
- Ala-Ala-Ala-(trans)-Pro-Phe <=> Ala-Ala-Ala-(cis)-Pro-Phe; Mycoplasma genitalium [Bang 2000]
- Ala-Gln-(cis)-Pro-Phe -> Ala-Gln-(trans)-Pro-Phe; Onchocerca volvulus, Caenorhabditis elegans [Ma 2002]
- Ala-Glu-(cis)-Pro-Phe -> Ala-Glu-(trans)-Pro-Phe; Onchocerca volvulus, Caenorhabditis elegans [Ma 2002]
- Ala-Glu-(cis)-Pro-Phe-4-nitroanilide -> Ala-Glu-(trans)-Pro-Phe-4-nitroanilide; Homo sapiens [Bailey 2008]
- Ala-Gly-PSI[CS-N]-Pro-Phe-4-nitroanilide -> ?; Homo sapiens [Schutkowski 1995]
- Ala-Ile-(cis)-Pro-Phe -> Ala-Ile-(trans)-Pro-Phe; Onchocerca volvulus, Caenorhabditis elegans [Ma 2002]
- Ala-Leu-(cis)-Pro-Phe -> Ala-Leu-(trans)-Pro-Phe; Onchocerca volvulus, Caenorhabditis elegans [Ma 2002]
- Ala-Nle-(cis)-Pro-Phe -> Ala-Nle-(trans)-Pro-Phe; Onchocerca volvulus, Caenorhabditis elegans [Ma 2002]
- Ala-Ser(PO3H2)-(cis)-Pro -> Ala-Ser(PO3H2)-(trans)-Pro; Homo sapiens [Zhang 2002]
- Ala-Ser(PO3H2)-(cis)-Pro-Arg -> Ala-Ser(PO3H2)-(trans)-Pro-Arg; Homo sapiens [Zhang 2002]
- Ala-Val-(cis)-Pro-Phe -> Ala-Val-(trans)-Pro-Phe; Caenorhabditis elegans [Ma 2002]
- barstar C40A/C82A/P27A -> ? (the mutant of barstar lacks complications arising from oxidation of Cys in wild-type or isomerization affecting the peptidyl-Pro27 bond. Refolding is comprised by several kinetically detectable folding phases. The slowest phase in refolding, the trans to cis isomerization of the Tyr47-Pro48 peptide bond being in cis conformation in the native state); Homo sapiens [Golbik 1999]
- cis-succinyl-Ala-Leu-Pro-Phe-p-nitroanilide -> trans-succinyl-Ala-Leu-Pro-Phe-p-nitroanilide; Homo sapiens [Babine 1996]
- D-Glyceraldehyde 3-phosphate -> Glycerone phosphate; Homo sapiens [Zydowsky 1992b]
- GFPRALPAWARPDYNPPLVE -> ? (a synthetic peptide, named PepD2, corresponding to residues 304-323 of NS5A); Homo sapiens [Hanoulle 2009]
- Glutaryl-Ala-Ala-(cis)-Pro-Phe 4-nitroanilide -> Glutaryl-Ala-Ala-(trans)-Pro-Phe 4-nitroanilide; Sus scrofa [Fischer 1984, Fischer 1989a]
- Glutaryl-Ala-Ala-Ala-(cis)-Pro-Phe 4-nitroanilide -> Glutaryl-Ala-Ala-Ala-(trans)-Pro-Phe 4-nitroanilide; Sus scrofa [Fischer 1984]

References:
[Fischer 1985] Fischer, G.; Bang, H. The refolding of urea-denatured ribonuclease A is catalyzed by peptidyl-prolyl cis-trans isomerase (1985), Biochim. Biophys. Acta, 828, 39-42.
[Bächinger 1987] Bächinger, H.P. The influence of peptidyl-prolyl cis-trans isomerase on the in vitro folding of type III collagen (1987), J. Biol. Chem., 262, 17144-17148.
[Lang 1987] Lang, K.; Schmid, F.X.; Fischer, G. Catalysis of protein folding by prolyl isomerase (1987), Nature, 329, 268-270.
[Takahashi 1989] Takahashi, N.; Hayano, T.; Suzuki, M. Peptidyl-prolyl cis-trans isomerase is the cyclosporin A-binding protein cyclophilin (1989), Nature, 337, 473-475.
[Fischer 1984] Fischer, G.; Bang, H.; Mech, C. Nachweis einer Enzymkatalyse fur die cis-trans-Isomerisierung der Peptidbindung in prolinhaltigen Peptiden (1984), Biomed. Biochim. Acta, 43, 1101-1111.
[Fischer 1989a] Fischer, G.; Berger, E.; Bang, H. Kinetic beta-deuterium isotope effects suggest a covalent mechanism for the protein folding enzyme peptidylprolyl cis/trans-isomerase (1989), FEBS Lett., 250, 267-270.
[Davis 1989] Davis, J.M.; Boswell, B.A.; Bächinger, H.P. Thermal stability and folding of type IV procollagen and effect of peptidyl-prolyl cis-trans-isomerase on the folding of the triple helix (1989), J. Biol. Chem., 264, 8956-8962.
[Harding 1986] Harding, M.W.; Handschumacher, R.E.; Speicher, D.W. Isolation and amino acid sequence of cyclophilin (1986), J. Biol. Chem., 261, 8547-8555.
[Lung-Nan 1988] Lung-Nan, L.; Hasumi, H.; Brandts, J.F. Catalysis of proline isomerization during protein-folding reactions (1988), Biochim. Biophys. Acta, 956, 256-266.
[Schutkowski 1995] Schutkowski, M.; W๖llner, S.; Fischer, G. Inhibition of peptidyl-prolyl cis/trans isomerase activity by substrate analog structures: thioxo tetrapeptide-4-nitroanilides (1995), Biochemistry, 34, 13016-13026.
[Zeng 1998] Zeng, B.; MacDonald, J.R.; Bann, J.G.; Beck, K.; Gambee, J.E.; Boswell, B.A. Chicken FK506-binding protein, FKBP65, a member of the FKBP family of peptidylprolyl cis-trans isomerases, is only partially inhibited by FK506 (1998), Biochem. J., 330, 109-114.
[Huss 1996] Huss, R. Inhibition of cyclophilin function in HIV-I infection by cyclosporin A (1996), Trends Immunol., 17, 259-260.
[Schmidt 1996] Schmidt, B.; Tradler, T.; Rahfeld, J.U.; Ludwig, B.; Jain, B.; Mann, K.; Rucknagel, K.P.; Janowski, B.; Schierhorn, A.; Kullertz, G.; Hacker, J.M.; Fischer, G. A cyclophilin-like peptidyl-prolyl cis/trans isomerase from Legionella pneumophila - characterization, molecular cloning and overexpression (1996), Mol. Microbiol., 21, 1147-1160.
[Bergsma 1991] Bergsma, D.J.; Eder, C.; Gross, M.; Kersten, H.; Sylvester, D.; Appelbaum, E.; Cusimano, D.; Livi, G.P.; McLaughlin, M.M.; Kasyan, K.; Porter, T.G.; Silverman, C.; Dunnington, D.; Hand, A.; Prichett, W.P.; Bossard, M.J.; Brandt, M.; Levy, M.A. The cyclophilin multigene family of peptidyl-prolyl isomerases. Characterization of three separate human isoforms (1991), J. Biol. Chem., 266, 23204-23214.
[Compton 1992] Compton, L.A.; Davis, J.M.; MacDonald, J.R.; Bächinger, H.P. Structural and functional characterization of Escherichia coli peptidyl-prolyl cis-trans isomerases (1992), Eur. J. Biochem., 206, 927-934.
[Bose 1994] Bose, S.; Mucke, M.; Freedman, R.B. The characterization of a cyclophilin-type peptidyl prolyl cis-trans-isomerase from the endoplasmic-reticulum lumen (1994), Biochem. J., 300, 871-875.
[Hayano 1991] Hayano, T.; Takahashi, N.; Kato, S.; Maki, N.; Suzuki, M. Two distinct forms of peptidylprolyl-cis-trans-isomerase are expressed separately in periplasmic and cytoplasmic compartments of Escherichia coli cells (1991), Biochemistry, 30, 3041-3048.
[Zydowsky 1992b] Zydowsky, L.D.; Etzkorn, F.A.; Chang, H.Y.; Ferguson, S.B.; Stolz, L.A.; Ho, S.I.; Walsh, C.T. Active site mutants of human cyclophilin A separate peptidyl-prolyl isomerase activity from cyclosporin A binding and calcineurin inhibition (1992), Protein Sci., 1, 1092-1099.
[Ideno 2001] Ideno, A.; Yoshida, T.; Iida, T.; Furutani, M.; Maruyama, T. FK506-binding protein of the hyperthermophilic archaeum, Thermococcus sp. KS-1, a cold-shock-inducible peptidyl-prolyl cis-trans isomerase with activities to trap and refold denatured proteins (2001), Biochem. J., 357, 465-471.
[Goethel 1998] Goethel, S.F.; Scholz, C.; Schmid, F.X.; Marahiel, M.A. Cyclophilin and trigger factor from Bacillus subtilis catalyze in vitro protein folding and are necessary for viability under starvation conditions (1998), Biochemistry, 37, 13392-13399.
[Zhang 2002] Zhang, Y.; Fuessel, S.; Reimer, U.; Schutkowski, M.; Fischer, G. Substrate-based design of reversible Pin1 inhibitors (2002), Biochemistry, 41, 11868-11877.
[Uchida 2003] Uchida, T.; Takamiya, M.; Takahashi, M.; Miyashita, H.; Ikeda, H.; Terada, T.; Matsuo, Y.; Shirouzu, M.; Yokoyama, S.; Fujimori, F.; Hunter, T. Pin1 and Par14 peptidyl prolyl isomerase inhibitors block cell proliferation (2003), Chem. Biol., 10, 15-24.
[Bang 2000] Bang, H.; Pecht, A.; Raddatz, G.; Scior, T.; Solbach, W.; Brune, K.; Pahl, A. Prolyl isomerases in a minimal cell. Catalysis of protein folding by trigger factor from Mycoplasma genitalium (2000), Eur. J. Biochem., 267, 3270-3280.
[Lippuner 1994] Lippuner, V.; Chou, I.T.; Scott, S.V.; Ettinger, W.F.; Theg, S.M.; Gasser, C.S. Cloning and characterization of chloroplast and cytosolic forms of cyclophilin from Arabidopsis thaliana (1994), J. Biol. Chem., 269, 7863-7868.
[Kamimoto 2001] Kamimoto, T.; Zama, T.; Aoki, R.; Muro, Y.; Hagiwara, M. Identification of a novel kinesin-related protein, KRMP1, as a target for mitotic peptidyl-prolyl isomerase Pin1 (2001), J. Biol. Chem., 276, 37520-37528.
[Ma 2002] Ma, D.; Nelson, L.S.; LeCoz, K.; Poole, C.; Carlow, C.K.S. A novel cyclophilin from parasitic and free-living nematodes with a unique substrate- and drug-binding domain (2002), J. Biol. Chem., 277, 14925-14932.
[Bayer 2003] Bayer, E.; Goettsch, S.; Mueller, J.W.; Griewel, B.; Guiberman, E.; Mayr, L.M.; Bayer, P. Structural analysis of the mitotic regulator hPin1 in solution. insights into domain architecture and substrate binding (2003), J. Biol. Chem., 278, 26183-26193.
[Kramer 2004] Kramer, G.; Patzelt, H.; Rauch, T.; Kurz, T.A.; Vorderwulbecke, S.; Bukau, B.; Deuerling, E. Trigger factor's peptidyl-prolyl cis/trans isomerase activity is not essential for the folding of cytosolic proteins in Escherichia coli (2004), J. Biol. Chem., 279, 14165-14179.
[Scholz 1998] Scholz, C.; Mucke, M.; Rape, M.; Pecht, A.; Pahl, A.; Bang, H.; Schmid, F.X. Recognition of protein substrates by the prolyl isomerase trigger factor is independent of proline residues (1998), J. Mol. Biol., 277, 723-732.
[Terada 2001] Terada, T.; Shirouzu, M.; Fukumori, Y.; Fujimori, F.; Ito, Y.; Kigawa, T.; Yokoyama, S.; Uchida, T. Solution structure of the human parvulin-like peptidyl prolyl cis/trans isomerase, hPar14 (2001), J. Mol. Biol., 305, 917-926.
[Pirkl 2001] Pirkl, F.; Buchner, J. Functional analysis of the Hsp90-associated human peptidyl prolyl cis/trans isomerases FKBP51, FKBP52 and Cyp40 (2001), J. Mol. Biol., 308, 795-806.
[Lavoie 2001] Lavoie, S.B.; Albert, A.L.; Handa, H.; Vincent, M.; Bensaude, O. The peptidyl-prolyl isomerase Pin1 interacts with hSpt5 phosphorylated by Cdk9 (2001), J. Mol. Biol., 312, 675-685.
[Suzuki 2003] Suzuki, R.; Nagata, K.; Yumoto, F.; Kawakami, M.; Nemoto, N.; Furutani, M.; Adachi, K.; Maruyama, T.; Tanokura, M. Three-dimensional solution structure of an archaeal FKBP with a dual function of peptidyl prolyl cis-trans isomerase and chaperone-like activities (2003), J. Mol. Biol., 328, 1149-1160.
[Reimer 2003] Reimer, T.; Weiwad, M.; Schierhorn, A.; Ruecknagel, P.K.; Rahfeld, J.U.; Bayer, P.; Fischer, G. Phosphorylation of the N-terminal domain regulates subcellular localization and DNA binding properties of the peptidyl-prolyl cis/trans isomerase hPar14 (2003), J. Mol. Biol., 330, 955-966.
[Saul 2004] Saul, F.A.; Arie, J.P.; Vulliez-le Normand, B.; Kahn, R.; Betton, J.M.; Bentley, G.A. Structural and functional studies of FkpA from Escherichia coli, a cis/trans peptidyl-prolyl isomerase with chaperone activity (2004), J. Mol. Biol., 335, 595-608.
[Ansari 2002] Ansari, H.; Greco, G.; Luban, J. Cyclophilin A peptidyl-prolyl isomerase activity promotes ZPR1 nuclear export (2002), Mol. Cell. Biol., 22, 6993-7003.
[Luan 1994] Luan, S.; lane, W.S.; Schreiber, S.L. pCyP B: A chloroplast-localized, heat shock-responsive cyclophilin from fava bean (1994), Plant Cell, 6, 885-892.
[Kurek 1999] Kurek, I.; Aviezer, K.; Erel, N.; Herman, E.; Breiman, A. The wheat peptidyl prolyl cis-trans-isomerase FKBP77 is heat induced and developmentally regulated (1999), Plant Physiol., 119, 693-704.
[Brazin 2002] Brazin, K.N.; Mallis, R.J.; Fulton, D.B.; Andreotti, A.H. Regulation of the tyrosine kinase Itk by the peptidyl-prolyl isomerase cyclophilin A (2002), Proc. Natl. Acad. Sci. USA, 99, 1899-1904.
[Ou 2001] Ou, W.B.; Luo, W.; Park, Y.D.; Zhou, H.M. Chaperone-like activity of peptidyl-prolyl cis-trans isomerase during creatine kinase refolding (2001), Protein Sci., 10, 2346-2353.
[Golbik 1999] Golbik, R.; Fischer, G.; Fersht, A.R. Folding of barstar C40A/C82A/P27A and catalysis of the peptidyl-prolyl cis/trans isomerization by human cytosolic cyclophilin (Cyp18) (1999), Protein Sci., 8, 1505-1514.
[Carpentier 2000] Carpentier, M.; Allain, F.; Haendler, B.; Slomianny, M.C.; Spik, G. Delineation of the calcineurin-interacting region of cyclophilin B (2000), Protein Sci., 9, 2386-2393.
[Galigniana 2004] Galigniana, M.D.; Morishima, Y.; Gallay, P.A.; Pratt, W.B. Cyclophilin-A is bound through its peptidylprolyl isomerase domain to the cytoplasmic dynein motor protein complex (2004), J. Biol. Chem., 279, 55754-55759.
[Jordens 2005] Jordens, J.; Janssens, V.; Longin, S.; Stevens, I.; Martens, E.; Bultynck, G.; Engelborghs, Y.; Lescrinier, E.; Waelkens, E.; Goris, J.; Van Hoof, C. The PP2A phosphatase activator (PTPA) is a novel peptidyl-prolyl cis/trans isomerase (2005), J. Biol. Chem., 281, 6349-6357.
[Yi 2005] Yi, P.; Wu, R.C.; Sandquist, J.; Wong, J.; Tsai, S.Y.; Tsai, M.J.; Means, A.R.; O'Malley, B.W. Peptidyl-prolyl isomerase 1 (Pin1) serves as a coactivator of steroid receptor by regulating the activity of phosphorylated steroid receptor coactivator 3 (SRC-3/AIB1) (2005), Mol. Cell. Biol., 25, 9687-9699.
[Leuzzi 2005] Leuzzi, R.; Serino, L.; Scarselli, M.; Savino, S.; Fontana, M.R.; Monaci, E.; Taddei, A.; Fischer, G.; Rappuoli, R.; Pizza, M. Ng-MIP, a surface-exposed lipoprotein of Neisseria gonorrhoeae, has a peptidyl-prolyl cis/trans isomerase (PPIase) activity and is involved in persistence in macrophages (2005), Mol. Microbiol., 58, 669-681.
[Babine 1996] Babine, R.E.; Bleckman, T.M.; Littlefield, E.S.; Parge, H.E.; Pelletier, L.A.K.; Lewis, C.T.; French, J.V.; Imbacuan, M.; Katoh, S.; Tatlock, J.H.; Showalter, R.E.; Villafranca, J.E. Design, synthesis and X-ray crystallographic studies of [7.3.1] and [8.3.1] macrocyclic FKBP-12 ligands (1996), Bioorg. Med. Chem. Lett., 6, 385-390.
[Fanghaenel 2006] Fanghaenel, J.; Akiyama, H.; Uchida, C.; Uchida, T. Comparative analysis of enzyme activities and mRNA levels of peptidyl prolyl cis/trans isomerases in various organs of wild type and Pin1-/- mice (2006), FEBS Lett., 580, 3237-3245.
[Yu 2006] Yu, L.; Mohamed, A.J.; Vargas, L.; Bergloef, A.; Finn, G.; Lu, K.P.; Smith, C.I. Regulation of Bruton tyrosine kinase by the peptidylprolyl isomerase Pin1 (2006), J. Biol. Chem., 281, 18201-18207.
[Bailey 2008] Bailey, M.L.; Shilton, B.H.; Brandl, C.J.; Litchfield, D.W. The dual histidine motif in the active site of Pin1 has a structural rather than catalytic role (2008), Biochemistry, 47, 11481-11489.
[Stymest 2008] Stymest, K.H.; Klappa, P. The periplasmic peptidyl prolyl cis-trans isomerases PpiD and SurA have partially overlapping substrate specificities (2008), FEBS J., 275, 3470-3479.
[Rudrabhatla 2008] Rudrabhatla, P.; Zheng, Y.L.; Amin, N.D.; Kesavapany, S.; Albers, W.; Pant, H.C. Pin1-dependent prolyl isomerization modulates the stress-induced phosphorylation of high molecular weight neurofilament protein (2008), J. Biol. Chem., 283, 26737-26747.
[Hodak 2008] Hodak, H.; Wohlkoenig, A.; Smet-Nocca, C.; Drobecq, H.; Wieruszeski, J.M.; Senechal, M.; Landrieu, I.; Locht, C.; Jamin, M.; Jacob-Dubuisson, F. The peptidyl-prolyl isomerase and chaperone Par27 of Bordetella pertussis as the prototype for a new group of parvulins (2008), J. Mol. Biol., 376, 414-426.
[Rathbun 2009] Rathbun, K.; Hall, J.; Thompson, S. Cj0596 is a periplasmic peptidyl prolyl cis-trans isomerase involved in Campylobacter jejuni motility, invasion, and colonization (2009), BMC Microbiol., 9, 160.
[Rudrabhatla 2010] Rudrabhatla, P.; Pant, H.C. Phosphorylation-specific peptidyl-prolyl isomerization of neuronal cytoskeletal proteins by Pin1: implications for therapeutics in neurodegeneration (2010), J. Alzheimers Dis., 19, 389-403.
[Hanoulle 2009] Hanoulle, X.; Badillo, A.; Wieruszeski, J.M.; Verdegem, D.; Landrieu, I.; Bartenschlager, R.; Penin, F.; Lippens, G. Hepatitis C virus NS5A protein is a substrate for the peptidyl-prolyl cis/trans isomerase activity of cyclophilins A and B (2009), J. Biol. Chem., 284, 13589-13601.
[Liu 2010] Liu, T.; Liu, Y.; Kao, H.Y.; Pei, D. Membrane permeable cyclic peptidyl inhibitors against human peptidylprolyl isomerase Pin1 (2010), J. Med. Chem., 53, 2494-2501.
[Rudrabhatla 2009] Rudrabhatla, P.; Albers, W.; Pant, H.C. Peptidyl-prolyl isomerase 1 regulates protein phosphatase 2A-mediated topographic phosphorylation of neurofilament proteins (2009), J. Neurosci., 29, 14869-14880.
[Clantin 2010] Clantin, B.; Leyrat, C.; Wohlkoenig, A.; Hodak, H.; Ribeiro, E.d.e..A.; Martinez, N.; Baud, C.; Smet-Nocca, C.; Villeret, V.; Jacob-Dubuisson, F.; Jamin, M. Structure and plasticity of the peptidyl-prolyl isomerase Par27 of Bordetella pertussis revealed by X-ray diffraction and small-angle X-ray scattering (2010), J. Struct. Biol., 169, 253-265.
[Liu 2009] Liu, Z.; Yang, F.; Robotham, J.M.; Tang, H. Critical role of cyclophilin A and its prolyl-peptidyl isomerase activity in the structure and function of the hepatitis C virus replication complex (2009), J. Virol., 83, 6554-6565.
[Wang 2010] Wang, Y.; Liu, C.; Yang, D.; Yu, H.; Liou, Y.C. Pin1At encoding a peptidyl-prolyl cis/trans isomerase regulates flowering time in Arabidopsis (2010), Mol. Cell, 37, 112-122.
[Shen 2009] Shen, Z.J.; Esnault, S.; Schinzel, A.; Borner, C.; Malter, J.S. The peptidyl-prolyl isomerase Pin1 facilitates cytokine-induced survival of eosinophils by suppressing Bax activation (2009), Nat. Immunol., 10, 257-265.
[Liao 2009] Liao, Y.; Wei, Y.; Zhou, X.; Yang, J.Y.; Dai, C.; Chen, Y.J.; Agarwal, N.K.; Sarbassov, D.; Shi, D.; Yu, D.; Hung, M.C. Peptidyl-prolyl cis/trans isomerase Pin1 is critical for the regulation of PKB/Akt stability and activation phosphorylation (2009), Oncogene, 28, 2436-2445.
[Erben 2010] Erben, E.D.; Valguarnera, E.; Nardelli, S.; Chung, J.; Daum, S.; Potenza, M.; Schenkman, S.; Tellez-Inon, M.T. Identification of an atypical peptidyl-prolyl cis/trans isomerase from trypanosomatids (2010), Biochim. Biophys. Acta, 1803, 1028-1037.
[Misumi 2010] Misumi, S.; Inoue, M.; Dochi, T.; Kishimoto, N.; Hasegawa, N.; Takamune, N.; Shoji, S. Uncoating of human immunodeficiency virus type 1 requires prolyl isomerase Pin1 (2010), J. Biol. Chem., 285, 25185-25195.
[Helbig 2011] Helbig, S.; Patzer, S.I.; Schiene-Fischer, C.; Zeth, K.; Braun, V. Activation of colicin M by the FkpA prolyl cis-trans isomerase/chaperone (2011), J. Biol. Chem., 286, 6280-6290.
[Davis 2010] Davis, T.L.; Walker, J.R.; Campagna-Slater, V.; Finerty, P.J.; Paramanathan, R.; Bernstein, G.; MacKenzie, F.; Tempel, W.; Ouyang, H.; Lee, W.H.; Eisenmesser, E.Z.; Dhe-Paganon, S. Structural and biochemical characterization of the human cyclophilin family of peptidyl-prolyl isomerases (2010), PLoS Biol., 8, e1000439.
[Jana 2012] Jana, B.; Sau, S. The helix located between the two domains of a mip-like peptidyl-prolyl cis-trans isomerase is crucial for its structure, stability, and protein folding ability (2012), Biochemistry, 51, 7930-7939.
[Mercedes-Camacho 2013] Mercedes-Camacho, A.Y.; Mullins, A.B.; Mason, M.D.; Xu, G.G.; Mahoney, B.J.; Wang, X.; Peng, J.W.; Etzkorn, F.A. Kinetic isotope effects support the twisted amide mechanism of Pin1 peptidyl-prolyl isomerase (2013), Biochemistry, 52, 7707-7713.
[Alag 2013] Alag, R.; Balakrishna, A.M.; Rajan, S.; Qureshi, I.A.; Shin, J.; Lescar, J.; Grueber, G.; Yoon, H.S. Structural insights into substrate binding by PvFKBP35, a peptidylprolyl cis-trans isomerase from the human malarial parasite Plasmodium vivax (2013), Eukaryot. Cell, 12, 627-634.
[Monneau 2013] Monneau, Y.R.; Soufari, H.; Nelson, C.J.; Mackereth, C.D. Structure and activity of the peptidyl-prolyl isomerase domain from the histone chaperone Fpr4 toward histone H3 proline isomerization (2013), J. Biol. Chem., 288, 25826-25837.
[Wang 2014] Wang, P.; Li, X.Z.; Cui, H.R.; Feng, Y.G.; Wang, X.Y. Identification and functional analysis of a novel parvulin-type peptidyl-prolyl isomerase from Gossypium hirsutum (2014), Plant Physiol. Biochem., 76, 58-66.
[Kang 2015] Kang, S.W.; Lee, E.; Cho, E.; Seo, J.H.; Ko, H.W.; Kim, E.Y. Drosophila peptidyl-prolyl isomerase Pin1 modulates circadian rhythms via regulating levels of PERIOD (2015), Biochem. Biophys. Res. Commun., 463, 235-240 .
[Shimizu 2016] Shimizu, T.; Bamba, Y.; Kawabe, Y.; Fukuda, T.; Fujimori, F.; Takahashi, K.; Uchida, C.; Uchida, T. Prolyl isomerase Pin1 regulates doxorubicin-inducible P-glycoprotein level by reducing Foxo3 stability (2016), Biochem. Biophys. Res. Commun., 471, 328-333 .
[Shimizu 2017] Shimizu, T.; Uchida, C.; Shimizu, R.; Motohashi, H.; Uchida, T. Prolyl isomerase Pin1 promotes proplatelet formation of megakaryocytes via tau (2017), Biochem. Biophys. Res. Commun., 493, 946-951 .
[Quistgaard 2016] Quistgaard, E.; Weininger, U.; Ural-Blimke, Y.; Modig, K.; Nordlund, P.; Akke, M.; Loew, C. Molecular insights into substrate recognition and catalytic mechanism of the chaperone and FKBP peptidyl-prolyl isomerase SlyD (2016), BMC Biol., 14, 82 .
[Jalouli 2014] Jalouli, M.; Dery, M.A.; Lafleur, V.N.; Lamalice, L.; Zhou, X.Z.; Lu, K.P.; Richard, D.E. The prolyl isomerase Pin1 regulates hypoxia-inducible transcription factor (HIF) activity (2014), Cell. Signal., 26, 1649-1656 .
[Jiang 2018] Jiang, Q.; Li, X.R.; Wang, C.K.; Cheng, J.; Tan, C.; Cui, T.T.; Lu, N.N.; James, T.D.; Han, F.; Li, X. A fluorescent peptidyl substrate for visualizing peptidyl-prolyl cis/trans isomerase activity in live cells (2018), Chem. Commun. (Camb.), 54, 1857-1860 .
[Wiemels 2017] Wiemels, R.; Cech, S.; Meyer, N.; Burke, C.; Weiss, A.; Parks, A.; Shaw, L.; Carroll, R. An intracellular peptidyl-prolyl cis/ trans isomerase is required for folding and activity of the Staphylococcus aureus secreted virulence factor nuclease (2017), J. Bacteriol., 199, e00453 .
[Kim 2014] Kim, S.H.; Lee, J.M.; Kang, D.S.; Kim, D.G.; Ahn, S.H.; Kong, I.S. Expression, purification and characterization of soluble recombinant peptidyl-prolyl cis/trans isomerase from Vibrio anguillarum (2014), Protein Expr. Purif., 101, 54-60 .